Relations of Homo sapiens POU5F2 in Comparative Toxicogenomics Database, through Pathway Commons
This database curates links between chemicals and genes. Its gene-to-gene pairs are inferred by rule, often only because both genes are linked to the same chemical, so the cited papers may not show a direct effect.

POU5F2 has its state changed by CXCL8 [PMID 25435355, 28238931]; HSPA1A [PMID 25435355, 31730894].
POU5F2 is affected by Resveratrol [PMID 23557933]; atrazine [PMID 22378314]; benzo[a]pyrene [PMID 25435355]; bis(2-ethylhexyl) phthalate [PMID 31163220]; disodium selenite [PMID 18175754]; ozone [PMID 35430440]; permethrin [PMID 37047231]; quercitrin [PMID 25193878].